Enzyme: (4-hydroxyphenyl)alkanoate synthase
EC 2.3.1.261
Class: Transferases > Acyltransferases > Transferring groups other than aminoacyl groups
Systematic name: malonyl-CoA:4-hydroxybenzoyl-[(4-hydroxyphenyl)alkanoate synthase] malonyltransferase [(4-hydroxyphenyl)alkanoate-forming]
Also called: msl7 (gene name); Pks15/1

Reaction:
(1) 4-hydroxybenzoyl-[(4-hydroxyphenyl)alkanoate synthase] + 8 malonyl-CoA + 16 NADPH + 16 H+ = 17-(4-hydroxyphenyl)heptadecanoyl-[(4-hydroxyphenyl)alkanoate synthase] + 8 CO2 + 8 CoA + 16 NADP+ + 8 H2O
(2) 4-hydroxybenzoyl-[(4-hydroxyphenyl)alkanoate synthase] + 9 malonyl-CoA + 18 NADPH + 18 H+ + holo-[(4-hydroxyphenyl)alkanoate synthase] = 19-(4-hydroxyphenyl)nonadecanoyl-[(4-hydroxyphenyl)alkanoate synthase] + 9 CO2 + 9 CoA + 18 NADP+ + 9 H2O

Reactions in KEGG:
4-Hydroxybenzoyl-[acp] + 8 Malonyl-CoA + 16 NADPH + 16 H+ <=> 17-(4-Hydroxyphenyl)heptadecanoyl-[acp] + 8 CO2 + 8 CoA + 16 NADP+ + 8 H2O (R11615)
4-Hydroxybenzoyl-[acp] + 9 Malonyl-CoA + 18 NADPH + 18 H+ <=> 19-(4-Hydroxyphenyl)nonadecanoyl-[acp] + 9 CO2 + 9 CoA + 18 NADP+ + 9 H2O (R11616)

Substrates:
4-hydroxybenzoyl-[(4-hydroxyphenyl)alkanoate synthase]; malonyl-CoA; NADPH; H+; holo-[(4-hydroxyphenyl)alkanoate synthase]

Products:
17-(4-hydroxyphenyl)heptadecanoyl-[(4-hydroxyphenyl)alkanoate synthase]; CO2; CoA; NADP+; H2O; 19-(4-hydroxyphenyl)nonadecanoyl-[(4-hydroxyphenyl)alkanoate synthase]

Comment:
The enzyme is part of the biosynthetic pathway of phenolphthiocerol, a lipid that serves as a virulence factor of pathogenic mycobacteria. It catalyses the elongation of 4-hydroxybenzoate that is loaded on its acyl-carrier domain to form (4-hydroxyphenyl)alkanoate intermediates. The enzyme adds either 8 or 9 malonyl-CoA units, resulting in formation of 17-(4-hydroxyphenyl)heptadecanoate or 19-(4-hydroxyphenyl)nonadecanoate, respectively. As the enzyme lacks a thioesterase domain [1], the product remains loaded on the acyl-carrier domain at the end of catalysis, and has to be hydrolysed by an as-yet unknown mechanism.

Orthologs:
4-hydroxyphenylalkanoate synthase (pks1_15, K12430)

History:
EC 2.3.1.261 created 2017

References:
Sirakova TD et al. The Mycobacterium tuberculosis pks2 gene encodes the synthase for the hepta- and octamethyl-branched fatty acids required for sulfolipid synthesis. J Biol Chem 276:16833-9 (2001) PMID:11278910
Constant P et al. Role of the pks15/1 gene in the biosynthesis of phenolglycolipids in the Mycobacterium tuberculosis complex. Evidence that all strains synthesize glycosylated p-hydroxybenzoic methyl esters and that strains devoid of phenolglycolipids harbor a frameshift mutation in the pks15/1 gene. J Biol Chem 277:38148-58 (2002) PMID:12138124
Simeone R et al. Delineation of the roles of FadD22, FadD26 and FadD29 in the biosynthesis of phthiocerol dimycocerosates and related compounds in Mycobacterium tuberculosis. FEBS J 277:2715-25 (2010) PMID:20553505
